EFL1 (Homo sapiens): relations recorded in Comparative Toxicogenomics Database
This database curates links between chemicals and genes. Its gene-to-gene pairs are inferred by rule, often only because both genes are linked to the same chemical, so the cited papers may not show a direct effect.

EFL1 is affected by (-)-epigallocatechin 3-gallate [PMID 22079256]; 2,2',4,4'-Tetrabromodiphenyl ether [PMID 31675489]; 3,3',5,5'-tetrabromobisphenol A [PMID 31675489]; CGP 52608 [PMID 28238834]; Lactic Acid [PMID 30851411]; N(alpha)-methyl-L-tryptophan [PMID 31054353]; Resveratrol [PMID 23557933]; acrolein [PMID 32699268]; alpha-pinene [PMID 32699268]; aristolochic acid A [PMID 33212167]; benzo[a]pyrene [PMID 27901495]; benzo[a]pyrene diol epoxide I [PMID 19150397]; bisphenol A [PMID 31675489]; calcitriol [PMID 16002434, 21592394, 26485663]; copper(II) sulfate [PMID 19549813]; cyclosporin A [PMID 20106945, 25562108, 27989131]; decabromodiphenyl ether [PMID 31675489]; hydroquinone O-beta-D-glucopyranoside [PMID 17103032]; methyl methanesulfonate [PMID 23649840]; ozone [PMID 32699268]; paracetamol [PMID 21420995, 22230336]; phenobarbital [PMID 19159669]; potassium chromate [PMID 22079256]; sunitinib [PMID 31533062]; testosterone [PMID 21592394].
EFL1 is affected by valproic acid [PMID 25979313]; volatile organic compound [PMID 32699268].
EFL1 is in a complex with RORA.